L-ascorbate degradation in Escherichia coli O6:H1 (strain CFT073 / ATCC 700928 / UPEC)

Class: Cofactor degradation

Sub-pathway: D-xylulose 5-phosphate from L-ascorbate
Step 1 of 4: Probable L-ascorbate-6-phosphate lactonase UlaG, gene ulaG (c5280), UniProt Q8FAJ4, EC 3.1.1.-
  L-ascorbate 6-phosphate + H2O = 3-dehydro-L-gulonate 6-phosphate [RHEA:28803]
  Cofactors: a divalent metal cation
  Location: Cytoplasm
  Function: Probably catalyzes the hydrolysis of L-ascorbate-6-P into 3-keto-L-gulonate-6-P. Is essential for L-ascorbate utilization under anaerobic conditions.
  Evidence for the pathway: by sequence model
Step 2 of 4: 3-keto-L-gulonate-6-phosphate decarboxylase UlaD, gene ulaD (c5285), UniProt Q8FAI9, EC 4.1.1.85
  3-dehydro-L-gulonate 6-phosphate + H(+) = L-xylulose 5-phosphate + CO2 [RHEA:14353]
  Cofactors: Mg(2+)
  Function: Catalyzes the decarboxylation of 3-keto-L-gulonate-6-P into L-xylulose-5-P. Is involved in the anaerobic L-ascorbate utilization.
  Evidence for the pathway: by sequence model
Step 3 of 4: L-ribulose-5-phosphate 3-epimerase UlaE, gene ulaE (c5287), UniProt Q8FAI7, EC 5.1.3.22
  L-ribulose 5-phosphate = L-xylulose 5-phosphate [RHEA:18497]
  Function: Catalyzes the isomerization of L-xylulose-5-phosphate to L-ribulose-5-phosphate. Is involved in the anaerobic L-ascorbate utilization.
  Evidence for the pathway: by sequence model
Step 4 of 4: L-ribulose-5-phosphate 4-epimerase UlaF, gene ulaF (c5288), UniProt Q8FAI6, EC 5.1.3.4
  L-ribulose 5-phosphate = D-xylulose 5-phosphate [RHEA:22368]
  Cofactors: Zn(2+)
  Function: Catalyzes the isomerization of L-ribulose 5-phosphate to D-xylulose 5-phosphate. Is involved in the anaerobic L-ascorbate utilization.
  Evidence for the pathway: by sequence model
